Ubiquinone and other terpenoid-quinone biosynthesis; rn00350 Tyrosine metabolism; rn01100 Metabolic pathways in Acinetobacter baumannii ATCC 19606 = CIP 70.34 = JCM 6841
Subsystem of Curated model of A. baumannii ATCC 19606 (BioModels MODEL2406250008), a genome-scale metabolic model of Acinetobacter baumannii ATCC 19606 = CIP 70.34 = JCM 6841. It holds 1 reaction and 1 gene.

- 3-(4-Hydroxyphenyl)pyruvate + Oxygen -> Homogentisate + CO2 in the cytoplasm. 4-Hydroxyphenylpyruvate:oxygen oxidoreductase (hydroxylating,decarboxylating) (EC 1.13.11.27), encoded by PROKKA_01312.